IL6-R (IL6 Receptor)
Signalling relations curated in SPIKE. Organism: Homo sapiens.

- Complex with members: IL6ST, IL6R
- Upstream: IL6 activates (+) IL6-R by physical interaction, acting on IL6ST [Skiniotis 2005, PMID 15895091] [Ding 2009, PMID 19715447]
- Downstream: IL6-R activates (+) JAK1 by physical interaction [Murray 2007, PMID 17312100]